EDNRA, endothelin receptor type A (Homo sapiens)

Lipid-related gene in the LIPID MAPS Proteome Database (LMP000445). Gene ID 1909. UniProt P25101.

Synonyms: ET-A; ETA; ETA-R; ETAR; ETRA; hET-AR
Alternate names: endothelin-1 receptor; G protein-coupled receptor; endothelin receptor subtype A; endothelin-1-specific receptor
Map Location: 4q31.22
Summary: This gene encodes the receptor for endothelin-1, a peptide that plays a role in potent and long-lasting vasoconstriction. This receptor associates with guanine-nucleotide-binding (G) proteins, and this coupling activates a phosphatidylinositol-calcium second messenger system. Polymorphisms in this gene have been linked to migraine headache resistance. Alternative splicing results in multiple transcript variants. [provided by RefSeq, Oct 2009]
Function: Receptor for endothelin-1. Mediates its action by association with G proteins that activate a phosphatidylinositol- calcium second messenger system. The rank order of binding affinities for ET-A is: ET1 > ET2 >> ET3.
Similarity: Belongs to the G-protein coupled receptor 1 family. Endothelin receptor subfamily. EDNRA sub-subfamily.
Subcellular Location: Cell membrane; Multi-pass membrane protein.
Subunit: Interacts with HDAC7 and KAT5.
Tissue Specificity: Isoform 1, isoform 3 and isoform 4 are expressed in a variety of tissues, with highest levels in the aorta and cerebellum, followed by lung, atrium and cerebral cortex, lower levels in the placenta, kidney, adrenal gland, duodenum, colon, ventricle and liver but no expression in umbilical vein endothelial cells. Within the placenta, isoform 1, isoform 2, isoform 3 and isoform 4 are expressed in the villi and stem villi vessels. {ECO
KEGG pathways: Calcium signaling pathway; cAMP signaling pathway; cGMP-PKG signaling pathway; Vascular smooth muscle contraction
GO function: endothelin receptor activity (NAS); phosphatidylinositol phospholipase C activity (TAS)
GO process: activation of adenylate cyclase activity (TAS); activation of phospholipase C activity (TAS); aging (IEA); artery smooth muscle contraction (IMP); cell proliferation (NAS); cellular response to mechanical stimulus (IEA); endothelin receptor signaling pathway (NAS); enteric nervous system development (IEA); fibroblast proliferation (IEA); glomerular filtration (IEA); glucose transport (ISS); G-protein coupled receptor signaling pathway (NAS); head development (IEA); heart development (IEA); histamine secretion (IEA); in utero embryonic development (IEA); maternal process involved in parturition (IEA); metabolic process (TAS); negative regulation of apoptotic process (IEA); negative regulation of cAMP biosynthetic process (IEA); neural crest cell development (IEA); patterning of blood vessels (IEA); penile erection (IEA); positive regulation of cell proliferation (IEA); positive regulation of cytosolic calcium ion concentration (TAS); positive regulation of cytosolic calcium ion concentration involved in phospholipase C-activating G-protein coupled signaling pathway (IEA); positive regulation of ERK1 and ERK2 cascade (IEA); positive regulation of inflammatory response (IEA); positive regulation of kidney development (IEA); positive regulation of neutrophil chemotaxis (IEA); positive regulation of odontogenesis (IEA); positive regulation of protein phosphorylation (IEA); positive regulation of release of sequestered calcium ion into cytosol (IEA); protein kinase C-activating G-protein coupled receptor signaling pathway (IEA); regulation of blood pressure (IEA); regulation of epithelial cell proliferation (IEA); respiratory gaseous exchange (ISS); response to hypoxia (IEA); response to lipopolysaccharide (IEA); response to morphine (IEA); Rho protein signal transduction (IEA); sensory perception of pain (IEA); signal transduction (TAS); smooth muscle cell proliferation (IEA); smooth muscle contraction (NAS); vasoconstriction (IMP)
GO component: integral component of plasma membrane (TAS); nuclear membrane (IEA); plasma membrane (TAS); T-tubule (IEA)
Domains: Endothelin receptor A; Endothelin receptor family; G protein-coupled receptor, rhodopsin-like; GPCR, rhodopsin-like, 7TM